Neuroendocrine Humoral and Vascular Components in the Pressor Pathway for Brain Angiotensin II: A New Axis in Long Term Blood Pressure Control
Neuroendocrine Humoral and Vascular Components in the Pressor Pathway for Brain Angiotensin II: A New Axis in Long Term Blood Pressure Control. John M. Hamlyn, et al. PLoS One. 2014;9(10):e108916. PMC4183521, F5

A. Summary of prior ideas in which the links between icv Ang II and elevated BP were mediated by activation of angiotensin type I receptors (AT1R), increases in sympathetic nervous system activity (SNA), and elevated plasma levels of AVP and ACTH –. B. Revised model presenting a pathway involving the CNS, humoral and vascular events that may link activation of hypothalamic AT1R with hypertension as suggested by the present and related studies. The CNS component involves amplification of chronic Ang II mediated signaling via local stimulation of mineralocorticoid receptors (MR) by aldosterone and increased brain and circulating EO . The CNS effects of Ang II raise SNA and plasma EO; the latter reprograms arterial myocyte function leading to: a) Increased Ca2+ and Na+ entry via NCX1 and TRPC6, and increased intracellular Ca2+ stores via SERCA2 , –, . b) Amplification of SNA in the sympathetic ganglia and vascular wall , and, c) increased myogenic and evoked tone, and elevated TPR and BP , . A central MR antagonist blocks all measured downstream effects of icv Ang II. The increased SNA and vascular reprogramming together appear to underlie the elevated BP. AVP, plasma arginine vasopressin. ACTH, adrenocorticotropic hormone. MT, myogenic tone. TPR, total peripheral resistance. See text for references and abbreviations not listed here.

Automatic matches of the figure's words to Homo sapiens gene names (unchecked): AVP, TPR, TRPC6
